PTPN12 (Homo sapiens): relations recorded in PhosphoSitePlus

PTPN12 has its phosphorylation controlled by CDK2 [PMID 19651622, 20068231, 21712546, 21857030, 22617229, 23186163 and 7 more]; MAPK1 [PMID 18088087, 18669648, 20071362, 21659604, 21876001, 21983960 and 7 more]; MAPK3 [PMID 18088087, 18669648, 20071362, 21659604, 21876001, 21983960 and 7 more]; PRKACA [PMID 7520867, 18669648, 19651622, 20068231, 20071362, 20363803 and 27 more]; PRKCA [PMID 7520867, 18669648, 19651622, 20068231, 20071362, 20363803 and 27 more].